Target: B4GALT1
Organism: Homo sapiens
Identifier: P15291
Protein name: Beta-1,4-galactosyltransferase 1

Regulation collected from pathway and interaction resources:
ESR1 (Estrogen receptor) activates B4GALT1 [SPIKE; PMID 14605097]
MYC (Myc proto-oncogene protein) inhibits B4GALT1 [SPIKE; PMID 17093053]
SP1 (Transcription factor Sp1) induces transcription of B4GALT1 [ExTRI, HOCOMOCO, TRRUST, DoRothEA confidence A; PMID 17557191, 17656364]
E2F1 (Transcription factor E2F1) induces transcription of B4GALT1 [HOCOMOCO, PAZAR, TFactS, DoRothEA confidence A; PMID 20538716]
ETS1 (Protein C-ets-1) induces transcription of B4GALT1 [ExTRI, NTNU.Curated, PAZAR, DoRothEA confidence D; PMID 17656364]
FOXP3 (Forkhead box protein P3) regulates transcription of B4GALT1 [HTRIdb; PMID 20554955]
MYC (Myc proto-oncogene protein) regulates transcription of B4GALT1 [HTRIdb; PMID 18414489]
NR1I2 (Nuclear receptor subfamily 1 group I member 2) induces transcription of B4GALT1 [HTRI, HTRIdb, DoRothEA confidence D; PMID 19129222]
TP63 (Tumor protein 63) induces transcription of B4GALT1 [HOCOMOCO, HTRI, HTRIdb, PAZAR, DoRothEA confidence C; PMID 17521434]
hsa-miR-124-3p targets the mRNA of B4GALT1 [miRTarBase; PMID 27516205]
Binding partners, no direction known: B4GALT1 [HINT, HPRD; PMID 16157350, 19106107, 22740701, 30352055, 7744867]; LALBA [HINT, HPRD; PMID 11947697]

Intercellular roles and location: ecm, extracellular, intracellular, plasma membrane, secreted, transmembrane, transmembrane predicted